# APAF1
Type: protein
Organism: Homo sapiens
Identifier: O14727
Protein name: Apoptotic protease-activating factor 1

Targets:
APAF1 up-regulates the activity of CASP9 by binding. PMID 15829969, PMID 9390557
APAF1 up-regulates CASP9 by binding. PMID 9390557
APAF1 is a component of Apoptosome (complex). PMID 10206961